Organism: Arabidopsis thaliana
Cofactors: Fe2+
EC: 1.13.11.58

Reactions catalysed
α-Linolenic acid + Oxygen => (9S,10E,12Z,15Z)-9-hydroperoxyoctadeca-10,12,15-trienoic acid

Function
9S-lipoxygenase that can use linoleic acid or linolenic acid as substrates. Plant lipoxygenases may be involved in a number of diverse aspects of plant physiology including growth and development, pest resistance, and senescence or responses to wounding. Catalyzes the hydroperoxidation of lipids containing a cis,cis-1,4-pentadiene structure. Function as regulators of root development by controlling the emergence of lateral roots.

Enzyme or complex: Linoleate 9S-lipoxygenase 5 (LOX5, UniProt Q9LUW0)